nkx2.5 (ZFIN:ZDB-GENE-980526-321)
Organism: Danio rerio
Type: Gene Ontology causal activity model

Annotated activities:
- nkx2-5 acts causally upstream of or within embryonic viscerocranium morphogenesis [PMID 28109039]
- nkx2-5 acts causally upstream of or within heart looping [PMID 19158954]
- nkx2-5 acts causally upstream of or within cardiac muscle cell proliferation [PMID 19158954]
- nkx2-5 acts causally upstream of or within cardiac muscle cell differentiation [PMID 19158954]
- nkx2-5 acts causally upstream of or within embryonic heart tube development [PMID 18718462]
- nkx2-5 acts causally upstream of or within heart contraction [PMID 28615160]
- nkx2-5 acts causally upstream of or within cardiac chamber development [PMID 25536398]
- nkx2-5 acts causally upstream of or within heart development [PMID 29361575]
- nkx2-5 acts causally upstream of or within regulation of cardiac chamber formation [PMID 24026123]
- nkx2-5 acts causally upstream of or within cardiac ventricle development [PMID 25536398]
- nkx2-5 acts causally upstream of or within artery development [PMID 26255850]
- nkx2-5 acts causally upstream of or within pharyngeal arch artery morphogenesis [PMID 24161929]
- nkx2-5 acts causally upstream of or within heart morphogenesis [PMID 19158954]